# Rxrg+Crabp2
Organism: Mus musculus

Ligands in cell-cell communication lists:
- RA (made or released through Aldh1a1+Aldh1a7): listed by CellChatDB v2; RA signalling; non-protein signaling
- RA (made or released through Aldh1a2): listed by CellChatDB v2; RA signalling; non-protein signaling
- RA (made or released through Aldh1a3): listed by CellChatDB v2; RA signalling; non-protein signaling